Organism: Lymnaea stagnalis (Great pond snail) (Helix stagnalis)

Member: Beta-N-acetyl-D-glucosaminide beta-1,4-N-acetylglucosaminyl-transferase, gene GNT, UniProt Q09323, EC 2.4.1.-
  an N-acetyl-beta-D-glucosaminyl derivative + UDP-N-acetyl-alpha-D-glucosamine = an N-acetyl-beta-D-glucosaminyl-(1->4)-N-acetyl-beta-D-glucosaminyl derivative + UDP + H(+) [RHEA:52816]
  Location: Golgi apparatus membrane; Single-pass type II membrane protein

Pathway: protein glycosylation (protein modification) in Lymnaea stagnalis (Great pond snail) (Helix stagnalis).
